Organism: Homo sapiens

Regulation collected from pathway and interaction resources:
1. E2F1 (Transcription factor E2F1) induces transcription of [this gene product] [TransmiR; PMID 17135249, 19034270]
2. MAX (Protein max) activates (majority of sources) or inhibits [this gene product] [TransmiR; PMID 20080637, 21806958]
3. MYCN (N-myc proto-oncogene protein) induces transcription of [this gene product] [TransmiR; PMID 20080637, 27167114]
4. AR (Androgen receptor) induces transcription of [this gene product] [TransmiR; PMID 27501757]
5. BMPR1A (Bone morphogenetic protein receptor type-1A) induces transcription of [this gene product] [TransmiR; PMID 24068957]
6. CCND1 (G1/S-specific cyclin-D1) induces transcription of [this gene product] [TransmiR; PMID 28090171]
7. CEBPB (CCAAT/enhancer-binding protein beta) represses transcription of [this gene product] [TransmiR; PMID 26868909]
8. E2F2 (Transcription factor E2F2) induces transcription of [this gene product] [TransmiR; PMID 17135249]
9. E2F3 (Transcription factor E2F3) induces transcription of [this gene product] [TransmiR; PMID 17135249]
10. ELK1 (ETS domain-containing protein Elk-1) induces transcription of [this gene product] [TransmiR; PMID 26472816]
11. ESR1 (Estrogen receptor) induces transcription of [this gene product] [TransmiR; PMID 19706389]
12. HES1 (Transcription factor HES-1) induces transcription of [this gene product] [TransmiR; PMID 23998804]
13. MITF (Microphthalmia-associated transcription factor) regulates transcription of [this gene product] [TransmiR; PMID 19056895]
14. MNT (Max-binding protein MNT) represses transcription of [this gene product] [TransmiR; PMID 21806958]
15. MXI1 (Max-interacting protein 1) represses transcription of [this gene product] [TransmiR; PMID 21806958]
16. NANOG (Homeobox protein NANOG) induces transcription of [this gene product] [TransmiR; PMID 25392304]
17. PIM1 (Serine/threonine-protein kinase pim-1) induces transcription of [this gene product] [TransmiR; PMID 23749113]
18. RELA (Transcription factor p65) induces transcription of [this gene product] [TransmiR; PMID 20144951]
19. RUNX1 (Runt-related transcription factor 1) represses transcription of [this gene product] [TransmiR; PMID 17589498]
20. SMAD3 (SMAD family member 3) induces transcription of [this gene product] [TransmiR; PMID 24378993]
21. SP1 (Transcription factor Sp1) regulates transcription of [this gene product] [TransmiR; PMID 21806958]
22. SPI1 (Transcription factor PU.1) represses transcription of [this gene product] [TransmiR; PMID 21897363]
23. SREBF2 (Sterol regulatory element-binding protein 2) induces transcription of [this gene product] [TransmiR; PMID 25550450]
24. STAT3 (Signal transducer and activator of transcription 3) induces transcription of [this gene product] [TransmiR; PMID 19390056]
25. STAT5A (Signal transducer and activator of transcription 5A) induces transcription of [this gene product] [TransmiR; PMID 22389215]
26. TFAP2A (Transcription factor AP-2-alpha) induces transcription of [this gene product] [TransmiR; PMID 24068957]
27. TP53 (Cellular tumor antigen p53) represses transcription of [this gene product] [TransmiR; PMID 19696742]

Target: hsa-miR-92a-3p
Identifier: MIMAT0000092